Coenzyme F420-3 (cpd20411) in ModelSEED biochemistry

formula C34H38N6O21P, charge -5, mass 902.0; SMILES C[C@H](OP(=O)([O-])OC[C@@H](O)[C@@H](O)[C@@H](O)Cn1c2nc(=O)[nH]c(=O)c-2cc2ccc(O)cc21)C(=O)N[C@@H](CCC(=O)N[C@@H](CCC(=O)N[C@@H](CCC(=O)[O-])C(=O)[O-])C(=O)[O-])C(=O)[O-]; InChIKey YHDAXCLOUDHUAA-LROHGRLLSA-I

Synonyms: 5-O-({[(2S)-1-{[(1S)-1-carboxylato-4-{[(1S)-1-carboxylato-4-{[(1S)-1,3-dicarboxylatopropyl]amino}-4-oxobutyl]amino}-4-oxobutyl]amino}-1-oxopropan-2-yl]oxy}phosphinato)-1-deoxy-1-(8-hydroxy-2,4-dioxo-2H-pyrimido[4,5-b]quinolin-3-id-10(4H)-yl)-D-ribitol; alpha-F420-3 hexaanion; alpha-F420-3(6-); coenzyme alpha-F420-3 hexaanion; oxidized coenzyme F420-3; oxidized coenzyme alpha-F420-3; oxidized factor 420-3; oxidized factor F420-3

KEGG C19151; MetaCyc CPD-19655; ChEBI 59923; BiGG f420_3

Formed in:
- ATP + L-Glutamate + Coenzyme F420 <=> ADP + Phosphate + H+ + Coenzyme F420-3 (rxn16238, EC 6.3.2.32)
- ATP + L-Glutamate + coenzyme F420-2 <=> ADP + Phosphate + H+ + Coenzyme F420-3 (rxn51532)
- L-Glutamate + GTP + coenzyme F420-2 <=> Phosphate + GDP + H+ + Coenzyme F420-3 (rxn57147)
Consumed in:
- L-Glutamate + GTP + Coenzyme F420-3 <=> Phosphate + GDP + H+ + oxidized coenzyme F420-4 (rxn59003)